Telithromycin Predicted Metabolism Pathway (SMP0174828, PW176510)

Organism: Homo sapiens
Category: Metabolic

Summary:
Metabolites of Telithromycin are predicted with biotransformer.

Proteins:
Cytochrome P450 3A4 (CYP3A4, P08684)

Compounds and other labels in the diagram:
Liver; Telithromycin

References:
PMID 35536252, PMID 11181494, PMID 3460094, PMID 3267210